# linoleate 9S-lipoxygenase
EC 1.13.11.58
Class: Oxidoreductases > Acting on single donors with incorporation of molecular oxygen (oxygenases) > With incorporation of two atoms of oxygen
Systematic name: linoleate:oxygen 9S-oxidoreductase
Also called: 9-lipoxygenase; 9S-lipoxygenase; linoleate 9-lipoxygenase; LOX1 (gene name); 9S-LOX

Reaction:
  linoleate + O2 = (9S,10E,12Z)-9-hydroperoxy-10,12-octadecadienoate

Reactions in KEGG:
  Linoleate + Oxygen <=> 9(S)-HPODE (R07057)

Substrates:
  linoleate; O2

Products:
  (9S,10E,12Z)-9-hydroperoxy-10,12-octadecadienoate

Pathways:
  Linoleic acid metabolism (map00591)

Comment:
  Contains nonheme iron. A common plant lipoxygenase that oxidizes linoleate and alpha-linolenate, the two most common polyunsaturated fatty acids in plants, by inserting molecular oxygen at the C9 position with (S)-configuration. The enzyme plays a physiological role during the early stages of seedling growth. The enzyme from Arabidopsis thaliana shows comparable activity towards linoleate and linolenate [4]. EC 1.13.11.12 (linoleate 13S-lipoxygenase) catalyses a similar reaction at another position of these fatty acids.

Orthologs:
  linoleate 9S-lipoxygenase (LOX1_5, K15718): Arabidopsis LOX1, LOX5

History:
  EC 1.13.11.58 created 2011

References:
  Vellosillo T et al. Oxylipins produced by the 9-lipoxygenase pathway in Arabidopsis regulate lateral  root development and defense responses through a specific signaling cascade. Plant Cell 19:831-46 (2007) PMID:17369372
  Boeglin WE et al. Investigation of substrate binding and product stereochemistry issues in two linoleate 9-lipoxygenases. Lipids 43:979-87 (2008) PMID:18795358
  Andreou AZ et al. On the substrate binding of linoleate 9-lipoxygenases. Lipids 44:207-15 (2009) PMID:19037675
  Bannenberg G et al. Diversity of the enzymatic activity in the lipoxygenase gene family of Arabidopsis thaliana. Lipids 44:85-95 (2009) PMID:18949503
